Equation: N(6)-carboxybiotinyl-L-lysyl-[protein] + acetyl-CoA = N(6)-biotinyl-L-lysyl-[protein] + malonyl-CoA
Left side:
- N(6)-carboxybiotinyl-L-lysyl-[protein]: GENERIC:10506; reactive part carboxybiotinyl-L-lysine residue (CHEBI:83145)
- acetyl-CoA [acetyl-CoA(4−)]: CHEBI:57288; formula C23H34N7O17P3S, charge -4; SMILES CC(=O)SCCNC(=O)CCNC(=O)[C@H](O)C(C)(C)COP(=O)([O-])OP(=O)([O-])OC[C@H]1O[C@@H](n2cnc3c(N)ncnc32)[C@H](O)[C@@H]1OP(=O)([O-])[O-]
Right side:
- N(6)-biotinyl-L-lysyl-[protein]: GENERIC:10505; reactive part N(6)-biotinyl-L-lysine residue (CHEBI:83144)
- malonyl-CoA [malonyl-CoA(5−)]: CHEBI:57384; formula C24H33N7O19P3S, charge -5; SMILES CC(C)(COP(=O)([O-])OP(=O)([O-])OC[C@H]1O[C@@H](n2cnc3c(N)ncnc32)[C@H](O)[C@@H]1OP(=O)([O-])[O-])[C@@H](O)C(=O)NCCC(=O)NCCSC(=O)CC(=O)[O-]
Reaction SMILES (left to right): *N[C@@H](CCCCNC(=O)CCCC[C@@H]1SC[C@]2([H])N(C(=O)[O-])C(=O)N[C@]12[H])C(*)=O.CC(=O)SCCNC(=O)CCNC(=O)[C@H](O)C(C)(C)COP(=O)([O-])OP(=O)([O-])OC[C@H]1O[C@@H](N2C=NC3=C2N=CN=C3N)[C@H](O)[C@@H]1OP(=O)([O-])[O-]>>*N[C@@H](CCCCNC(=O)CCCC[C@@H]1SC[C@]2([H])NC(=O)N[C@]12[H])C(*)=O.CC(C)(COP(=O)([O-])OP(=O)([O-])OC[C@H]1O[C@@H](N2C=NC3=C2N=CN=C3N)[C@H](O)[C@@H]1OP(=O)([O-])[O-])[C@@H](O)C(=O)NCCC(=O)NCCSC(=O)CC(=O)[O-]
Status: approved, chemically balanced.

- Lemna minor (Common duckweed): accD (A9L9A5; by sequence model)
- Lepidium virginicum (Virginia pepperweed): accD (A4QLB5; by sequence model)
- Leuconostoc citreum (strain KM20): accD (B1MX91; by sequence model)
- Leuconostoc mesenteroides subsp. mesenteroides (strain ATCC 8293 / DSM 20343 / BCRC 11652 / CCM 1803 / JCM 6124 / NCDO 523 / NBRC 100496 / NCIMB 8023 / NCTC 12954 / NRRL B-1118 / 37Y): accD (Q03ZC9; by sequence model)
- Levilactobacillus brevis (strain ATCC 367 / BCRC 12310 / CIP 105137 / JCM 1170 / LMG 11437 / NCIMB 947 / NCTC 947) (Lactobacillus brevis): accD (Q03RW0; by sequence model)
- Liberibacter asiaticus (strain psy62): accD (C6XFZ0; by sequence model)
- Ligilactobacillus salivarius (strain UCC118) (Lactobacillus salivarius): accD (Q1WUR6; by sequence model)
- Limosilactobacillus fermentum (strain NBRC 3956 / LMG 18251) (Lactobacillus fermentum): accD (B2GAH2; by sequence model)
- Limosilactobacillus reuteri (strain DSM 20016) (Lactobacillus reuteri): accD (A5VK70; by sequence model)
- Limosilactobacillus reuteri subsp. reuteri (strain JCM 1112) (Lactobacillus reuteri): accD (B2G7K3; by sequence model)
- Liriodendron tulipifera (Tuliptree) (Tulip poplar): accD (Q0G9L0; by sequence model)
- Listeria innocua serovar 6a (strain ATCC BAA-680 / CLIP 11262): accD (Q92BE2; by sequence model); accA (Q92BE3; by sequence model)
- Listeria monocytogenes serotype 4a (strain HCC23): accD (B8DHH4; by sequence model); accA (B8DHH5; by sequence model)
- Listeria monocytogenes serotype 4b (strain CLIP80459): accA (C1KVL9; by sequence model); accD (C1KVM0; by sequence model)
- Listeria monocytogenes serotype 4b (strain F2365): accD (Q71Z94; by sequence model); accA (Q71Z95; by sequence model)
- Listeria monocytogenes serovar 1/2a (strain ATCC BAA-679 / EGD-e): accD (Q8Y6V8; by sequence model); accA (Q8Y6V9; by sequence model)
- Listeria welshimeri serovar 6b (strain ATCC 35897 / DSM 20650 / CCUG 15529 / CIP 8149 / NCTC 11857 / SLCC 5334 / V8): accA (A0AJ21; by sequence model); accD (A0AJ22; by sequence model)
- Lobularia maritima (Sweet alyssum) (Alyssum maritimum): accD (A4QLK3; by sequence model)
- Lotus japonicus (Lotus corniculatus var. japonicus): accD (Q9BBS1; by sequence model)
- Lysinibacillus sphaericus (strain C3-41): accD1 (B1HNE3; by sequence model); accD2 (B1HX17; by sequence model)
- Macrococcoides caseolyticum (strain JCSC5402) (Macrococcus caseolyticus): accD (B9E7A6; by sequence model)
- Mannheimia succiniciproducens (strain KCTC 0769BP / MBEL55E): accD (Q65TC9; by sequence model); accA (Q65UI5; by sequence model)
- Marchantia polymorpha (Common liverwort) (Marchantia aquatica): accD (P12217; by sequence model)
- Maricaulis maris (strain MCS10) (Caulobacter maris): accD (Q0ATK2; by sequence model)
- Marinobacter nauticus (strain ATCC 700491 / DSM 11845 / VT8) (Marinobacter aquaeolei): accA (A1TZ44; by sequence model); accD (A1U0X1; by sequence model)
- Marinomonas sp. (strain MWYL1): accA (A6VUT8; by sequence model); accD (A6VWY7; by sequence model)
- Mesorhizobium japonicum (strain LMG 29417 / CECT 9101 / MAFF 303099) (Mesorhizobium loti (strain MAFF 303099)): accD (Q98CN5; by sequence model); accA (Q98FX7; by sequence model)
- Methylacidiphilum infernorum (isolate V4) (Methylokorus infernorum (strain V4)): accD (B3DWQ9; by sequence model)
- Methylobacillus flagellatus (strain ATCC 51484 / DSM 6875 / VKM B-1610 / KT): accD (Q1H0M3; by sequence model)
- Methylobacterium nodulans (strain LMG 21967 / CNCM I-2342 / ORS 2060): accA (B8ID69; by sequence model); accD (B8IPW2; by sequence model)
- Methylobacterium radiotolerans (strain ATCC 27329 / DSM 1819 / JCM 2831 / NBRC 15690 / NCIMB 10815 / 0-1): accD (B1LSQ7; by sequence model)
- Methylobacterium sp. (strain 4-46): accA (B0UBU9; by sequence model); accD (B0UKV1; by sequence model)
- Methylocella silvestris (strain DSM 15510 / CIP 108128 / LMG 27833 / NCIMB 13906 / BL2): accD (B8ESN3; by sequence model)
- Methylococcus capsulatus (strain ATCC 33009 / NCIMB 11132 / Bath): accD (Q604P5; by sequence model); accA (Q607F6; by sequence model)
- Methylorubrum extorquens (strain ATCC 14718 / DSM 1338 / JCM 2805 / NCIMB 9133 / AM1) (Methylobacterium extorquens): accD (C5ASN5; by sequence model)
- Methylorubrum extorquens (strain CM4 / NCIMB 13688) (Methylobacterium extorquens): accD (B7KSK6; by sequence model)
- Methylorubrum extorquens (strain DSM 6343 / CIP 106787 / DM4) (Methylobacterium extorquens): accD (C7CMU4; by sequence model)
- Methylorubrum extorquens (strain PA1) (Methylobacterium extorquens): accD (A9VWE8; by sequence model)
- Methylorubrum populi (strain ATCC BAA-705 / NCIMB 13946 / BJ001) (Methylobacterium populi): accD (B1ZLY6; by sequence model)
- Microcystis aeruginosa (strain NIES-843 / IAM M-2473): accD (B0JI13; by sequence model)
- Morus indica (Mulberry): accD (Q09X08; by sequence model)
- Mycobacterium bovis (strain ATCC BAA-935 / AF2122/97): accD6 (P63408; physiological direction left-to-right; by similarity)
- Mycobacterium leprae (strain TN): accD5 (P53002; physiological direction left-to-right; by similarity)
- Mycobacterium tuberculosis (strain CDC 1551 / Oshkosh): accD6 (P9WQH4; physiological direction left-to-right; by similarity); accD5 (P9WQH6; physiological direction left-to-right; by similarity)
- Nandina domestica (Heavenly bamboo): accD (Q09FV2; by sequence model)
- Nasturtium officinale (Watercress) (Rorippa nasturtium-aquaticum): accD (A4QLU2; by sequence model)
- Natranaerobius thermophilus (strain ATCC BAA-1301 / DSM 18059 / JW/NM-WN-LF): accD (B2A865)
- Neisseria gonorrhoeae (strain ATCC 700825 / FA 1090): accA (Q5F8F5; by sequence model)
- Neisseria gonorrhoeae (strain NCCP11945): accA (B4RLH9; by sequence model)
- Neisseria meningitidis serogroup A / serotype 4A (strain DSM 15465 / Z2491): accA (Q9JUF0; by sequence model)
- Neisseria meningitidis serogroup B (strain ATCC BAA-335 / MC58): accA1 (Q9JRV8; by sequence model)
- Neisseria meningitidis serogroup C (strain 053442): accA (A9LZ61; by sequence model)
- Neisseria meningitidis serogroup C / serotype 2a (strain ATCC 700532 / DSM 15464 / FAM18): accA (A1KTZ4; by sequence model)
- Nicotiana sylvestris (Wood tobacco) (South American tobacco): accD (Q3C1J3; by sequence model)
- Nicotiana tabacum (Common tobacco): accD (P12219; by sequence model)
- Nicotiana tomentosiformis (Tobacco): accD (Q33C25; by sequence model)
- Nitratiruptor sp. (strain SB155-2): accA (A6Q1S1; by sequence model)
- Nitrobacter hamburgensis (strain DSM 10229 / NCIMB 13809 / X14): accA (Q1QQX0; by sequence model); accD (Q1QS35; by sequence model)
- Nitrobacter winogradskyi (strain ATCC 25391 / DSM 10237 / CIP 104748 / NCIMB 11846 / Nb-255): accA (Q3SVN2; by sequence model); accD (Q3SWM0; by sequence model)
- Nitrosomonas europaea (strain ATCC 19718 / CIP 103999 / KCTC 2705 / NBRC 14298): accA (Q82VP5; by sequence model)
- Nitrosomonas eutropha (strain DSM 101675 / C91 / Nm57): accA (Q0ADH1; by sequence model)
- Nitrosospira multiformis (strain ATCC 25196 / NCIMB 11849 / C 71): accA (Q2Y814; by sequence model)
- Nostoc punctiforme (strain ATCC 29133 / PCC 73102): accD (B2IVE7; by sequence model); accA (B2J1L9; by sequence model)
- Nostoc sp. (strain PCC 7120 / SAG 25.82 / UTEX 2576): accA (Q8YLL3; by sequence model); accD (Q8YUI2; by sequence model)
- Novosphingobium aromaticivorans (strain ATCC 700278 / DSM 12444 / CCUG 56034 / CIP 105152 / NBRC 16084 / F199): accD (Q2G8S9; by sequence model)
- Nuphar advena (Common spatterdock) (Nuphar lutea subsp. advena): accD (A1XFW4; by sequence model)
- Nymphaea alba (White water-lily) (Castalia alba): accD (Q6EW70; by sequence model)
- Oceanobacillus iheyensis (strain DSM 14371 / CIP 107618 / JCM 11309 / KCTC 3954 / HTE831): accD (Q8EPD4; by sequence model); accA (Q8EPD5; by sequence model)
- Oenococcus oeni (strain ATCC BAA-331 / PSU-1): accD (Q04DN6; by sequence model)
- Oenothera elata subsp. hookeri (Hooker's evening primrose) (Oenothera hookeri): accD (Q9MTL3; by sequence model)
- Olimarabidopsis pumila (Dwarf rocket) (Arabidopsis griffithiana): accD (A4QJU2; by sequence model)
- Opitutus terrae (strain DSM 11246 / JCM 15787 / PB90-1): accD (B1ZVD6; by sequence model)
- Paenibacillus sp. (strain JDR-2): accD (C6D8C0; by sequence model)
- Panax ginseng (Korean ginseng): accD (Q68RZ7; by sequence model)
- Paraburkholderia phymatum (strain DSM 17167 / CIP 108236 / LMG 21445 / STM815) (Burkholderia phymatum): accA (B2JIR9; by sequence model); accD (B2JQF1; by sequence model)
- Paraburkholderia phytofirmans (strain DSM 17436 / LMG 22146 / PsJN) (Burkholderia phytofirmans): accA (B2SXP7; by sequence model)
- Paraburkholderia xenovorans (strain LB400): accA (Q13X62; by sequence model)
- Paracoccus denitrificans (strain Pd 1222): accA (A1B4I6; by sequence model)
- Parafrankia sp. (strain EAN1pec): accD (A8L4H3)
- Paramagnetospirillum magneticum (strain ATCC 700264 / AMB-1) (Magnetospirillum magneticum): accA (Q2VZG7; by sequence model)
- Parasynechococcus marenigrum (strain WH8102): accA (Q7U5H1; by sequence model); accD (Q7U836; by sequence model)
- Parvibaculum lavamentivorans (strain DS-1 / DSM 13023 / NCIMB 13966): accA (A7HTW0; by sequence model)
- Pasteurella multocida (strain Pm70): accD (Q9CN12; by sequence model); accA (Q9CNX9; by sequence model)
- Pectobacterium atrosepticum (strain SCRI 1043 / ATCC BAA-672) (Erwinia carotovora subsp. atroseptica): accD (Q6D2N9; by sequence model); accA (Q6D8C7; by sequence model)
- Pectobacterium carotovorum subsp. carotovorum (strain PC1): accA (C6DAJ9; by sequence model)
- Pediococcus pentosaceus (strain ATCC 25745 / CCUG 21536 / LMG 10740 / 183-1w): accD (Q03FV0; by sequence model)
- Pedobacter heparinus (strain ATCC 13125 / DSM 2366 / CIP 104194 / JCM 7457 / NBRC 12017 / NCIMB 9290 / NRRL B-14731 / HIM 762-3): accD (C6XT67; by sequence model)
- Pelagibacter ubique (strain HTCC1062): accA (Q4FNA6; by sequence model); accD (Q4FND1; by sequence model)
- Pelobacter propionicus (strain DSM 2379 / NBRC 103807 / OttBd1): accD (A1AN64; by sequence model)
- Pelodictyon phaeoclathratiforme (strain DSM 5477 / BU-1): accD (B4SEP9; by sequence model); accA (B4SG04; by sequence model)
- Pelotomaculum thermopropionicum (strain DSM 13744 / JCM 10971 / SI): accD (A5D014; by sequence model)
- Phalaenopsis aphrodite subsp. formosana (Moth orchid): accD (Q3BAN3; by sequence model)
- Phenylobacterium zucineum (strain HLK1): accD (B4RCL2; by sequence model); accA (B4RG38; by sequence model)
- Photobacterium profundum (strain SS9): accA (Q6LN40; by sequence model); accD (Q6LNU6; by sequence model)
- Photorhabdus laumondii subsp. laumondii (strain DSM 15139 / CIP 105565 / TT01) (Photorhabdus luminescens subsp. laumondii): accD (Q7N2B5; by sequence model); accA (Q7N8N1; by sequence model)
- Physcomitrium patens (Spreading-leaved earth moss) (Physcomitrella patens): accD (Q00761; by sequence model)
- Picea abies (Norway spruce) (Picea excelsa): accD (O47039; by sequence model)
- Picosynechococcus sp. (strain ATCC 27264 / PCC 7002 / PR-6) (Agmenellum quadruplicatum): accA (B1XK66; by sequence model); accD (B1XKV6; by sequence model)
- Pinus koraiensis (Korean pine): accD (Q85X25; by sequence model)
- Pinus thunbergii (Japanese black pine) (Pinus thunbergiana): accD (P52769; by sequence model)
- Piper cenocladum (Ant piper): accD (Q06GQ1; by sequence model)
- Pisum sativum (Garden pea) (Lathyrus oleraceus): accD (P18823; by sequence model); ACCA (Q41008)
- Platanus occidentalis (Sycamore) (American plane tree): accD (Q09G37; by sequence model)
- Polynucleobacter asymbioticus (strain DSM 18221 / CIP 109841 / QLW-P1DMWA-1) (Polynucleobacter necessarius subsp. asymbioticus): accA (A4SX64; by sequence model)
- Polynucleobacter necessarius subsp. necessarius (strain STIR1): accA (B1XUY6; by sequence model)
- Populus alba (White poplar): accD (Q14FE8; by sequence model)
- Populus trichocarpa (Western balsam poplar) (Populus balsamifera subsp. trichocarpa): accD (A4GYS0; by sequence model)
- Porphyra purpurea (Red seaweed) (Ulva purpurea): accD (P51198; by sequence model); accA (P51371; by sequence model)
- Prochlorococcus marinus (strain AS9601): accA (A2BQ15; by sequence model); accD (A2BQS1; by sequence model)
- Prochlorococcus marinus (strain MIT 9211): accD (A9BAP6; by sequence model); accA (A9BEF8; by sequence model)
- Prochlorococcus marinus (strain MIT 9215): accA (A8G3P9; by sequence model); accD (A8G4G3; by sequence model)
- Prochlorococcus marinus (strain MIT 9301): accA (A3PBQ8; by sequence model); accD (A3PCJ3; by sequence model)
- Prochlorococcus marinus (strain MIT 9303): accA (A2C7S3; by sequence model); accD (A2CAG3; by sequence model)
- Prochlorococcus marinus (strain MIT 9312): accD (Q31B93; by sequence model); accA (Q31C00; by sequence model)
- Prochlorococcus marinus (strain MIT 9313): accA (Q7V6D6; by sequence model); accD (Q7V839; by sequence model)
- Prochlorococcus marinus (strain MIT 9515): accA (A2BVJ6; by sequence model); accD (A2BW45; by sequence model)
- Prochlorococcus marinus (strain NATL1A): accA (A2C0Z2; by sequence model); accD (A2C1M1; by sequence model)
- Prochlorococcus marinus (strain NATL2A): accA (Q46GP3; by sequence model); accD (Q46LE5; by sequence model)
- Prochlorococcus marinus (strain SARG / CCMP1375 / SS120): accD (Q7VC83; by sequence model); accA (Q7VD49; by sequence model)
- Prochlorococcus marinus subsp. pastoris (strain CCMP1986 / NIES-2087 / MED4): accD (Q7V1S1; by sequence model); accA (Q7V2E6; by sequence model)
- Prosthecochloris aestuarii (strain DSM 271 / SK 413): accD (B4S459; by sequence model); accA (B4S4A3; by sequence model)
- Proteus mirabilis (strain HI4320): accD (B4EZF5; by sequence model)
- Protochlamydia amoebophila (strain UWE25): accA (Q6MC11; by sequence model); accD (Q6MEK6; by sequence model)
- Pseudoalteromonas atlantica (strain T6c / ATCC BAA-1087): accD (Q15VG1; by sequence model); accA (Q15WE7; by sequence model)
- Pseudoalteromonas translucida (strain TAC 125): accD (Q3IF41; by sequence model); accA (Q3IIX1; by sequence model)
- Pseudomonas aeruginosa (strain ATCC 15692 / DSM 22644 / CIP 104116 / JCM 14847 / LMG 12228 / 1C / PRS 101 / PAO1): accA (Q9HXZ2; by sequence model); accD (Q9HZA7; by sequence model)
- Pseudomonas aeruginosa (strain LESB58): accA (B7V7U9; by sequence model)
- Pseudomonas aeruginosa (strain UCBPP-PA14): accD (Q02PS5; by sequence model); accA (Q02RB1; by sequence model)
- Pseudomonas entomophila (strain DSM 28517 / CCUG 61470 / CECT 7985 / L48): accA (Q1I642; by sequence model); accD (Q1ICS2; by sequence model)
- Pseudomonas fluorescens (strain ATCC BAA-477 / NRRL B-23932 / Pf-5): accD (Q4KEZ8; by sequence model); accA (Q4KHG0; by sequence model)
- Pseudomonas fluorescens (strain Pf0-1): accD (Q3KF15; by sequence model); accA (Q3KH96; by sequence model)
- Pseudomonas fluorescens (strain SBW25): accA (C3K6H2; by sequence model)
- Pseudomonas paraeruginosa (strain DSM 24068 / PA7) (Pseudomonas aeruginosa (strain PA7)): accA (A6V1E9; by sequence model); accD (A6V2W2; by sequence model)
- Pseudomonas putida (strain ATCC 47054 / DSM 6125 / CFBP 8728 / NCIMB 11950 / KT2440): accD (Q88LD9; by sequence model); accA (Q88MG4; by sequence model)
- Pseudomonas putida (strain ATCC 700007 / DSM 6899 / JCM 31910 / BCRC 17059 / LMG 24140 / F1): accD (A5W6X9; by sequence model)
- Pseudomonas putida (strain GB-1): accD (B0KF95; by sequence model)
- Pseudomonas putida (strain W619): accD (B1J539; by sequence model)
- Pseudomonas savastanoi pv. phaseolicola (strain 1448A / Race 6) (Pseudomonas syringae pv. phaseolicola (strain 1448A / Race 6)): accA (Q48F75; by sequence model); accD (Q48L24; by sequence model)
- Pseudomonas syringae pv. syringae (strain B728a): accD (Q4ZVW0; by sequence model); accA (Q4ZWR2; by sequence model)
- Pseudomonas syringae pv. tomato (strain ATCC BAA-871 / DC3000): accD (Q87YI2; by sequence model); accA (Q886M7; by sequence model)
- Psychrobacter arcticus (strain DSM 17307 / VKM B-2377 / 273-4): accD (Q4FUL1; by sequence model)
- Psychrobacter cryohalolentis (strain ATCC BAA-1226 / DSM 17306 / VKM B-2378 / K5): accD (Q1QDK1; by sequence model)
- Psychrobacter sp. (strain PRwf-1): accD (A5WDG8; by sequence model)
- Pyropia yezoensis (Susabi-nori) (Porphyra yezoensis): accA (Q1XDB6; by sequence model); accD (Q1XDT9; by sequence model)
- Ralstonia nicotianae (strain ATCC BAA-1114 / GMI1000) (Ralstonia solanacearum): accA (Q8Y075; by sequence model)
- Ralstonia pickettii (strain 12J): accA (B2U9Q0; by sequence model)
- Ranunculus macranthus (Large buttercup): accD (A1XGP7; by sequence model)
- Rhizobium etli (strain ATCC 51251 / DSM 11541 / JCM 21823 / NBRC 15573 / CFN 42): accA (Q2K3L0; by sequence model); accD (Q2KE80; by sequence model)
- Rhizobium etli (strain CIAT 652): accA (B3PPF4; by sequence model); accD (B3PVV4; by sequence model)
- Rhizobium johnstonii (strain DSM 114642 / LMG 32736 / 3841) (Rhizobium leguminosarum bv. viciae): accA (Q1MB43; by sequence model); accD (Q1MND4; by sequence model)
- Rhizobium leguminosarum bv. trifolii (strain WSM1325): accD (C6B119; by sequence model)
- Rhizobium leguminosarum bv. trifolii (strain WSM2304): accA (B5ZSI8; by sequence model); accD (B5ZV72; by sequence model)
- Rhizobium meliloti (strain 1021) (Ensifer meliloti) (Sinorhizobium meliloti): accA (Q92ME2; by sequence model); accD (Q92TC7; by sequence model)
- Rhizobium rhizogenes (strain K84 / ATCC BAA-868) (Agrobacterium radiobacter): accA (B9JBU0; by sequence model); accD (B9JG45; by sequence model)
- Rhizorhabdus wittichii (strain DSM 6014 / CCUG 31198 / JCM 15750 / NBRC 105917 / EY 4224 / RW1) (Sphingomonas wittichii): accA (A5V3X0; by sequence model)
- Rhodopirellula baltica (strain DSM 10527 / NCIMB 13988 / SH1): accA (Q7TTY7; by sequence model); accD (Q7UHX0; by sequence model)
- Rhodopseudomonas palustris (strain ATCC BAA-98 / CGA009): accA (Q6NCG4; by sequence model); accD (Q6NDN4; by sequence model)
- Rhodopseudomonas palustris (strain BisA53): accD (Q07UG9; by sequence model); accA (Q07VD3; by sequence model)
- Rhodopseudomonas palustris (strain BisB18): accD (Q21CC1; by sequence model)
- Rhodopseudomonas palustris (strain BisB5): accD (Q13EQ0; by sequence model)
- Rhodopseudomonas palustris (strain HaA2): accD (Q2J2G6; by sequence model); accA (Q2J2R7; by sequence model)
- Rhodopseudomonas palustris (strain TIE-1): accD (B3Q607; by sequence model)
- Rhodospirillum centenum (strain ATCC 51521 / SW): accA (B6IUW3; by sequence model)
- Rippkaea orientalis (strain PCC 8801 / RF-1) (Cyanothece sp. (strain PCC 8801)): accA (B7JZP4; by sequence model)
- Roseiflexus castenholzii (strain DSM 13941 / HLO8): accD1 (A7NIE9; by sequence model); accD2 (A7NN57; by sequence model)
- Roseiflexus sp. (strain RS-1): accD1 (A5UQC0; by sequence model); accD2 (A5UY57; by sequence model)
- Roseobacter denitrificans (strain ATCC 33942 / OCh 114) (Erythrobacter sp. (strain OCh 114)) (Roseobacter denitrificans): accA (Q16BI0; by sequence model)
- Rubrobacter xylanophilus (strain DSM 9941 / JCM 11954 / NBRC 16129 / PRD-1): accD (Q1AU96; by sequence model); accA (Q1AU97; by sequence model)
- Ruegeria pomeroyi (strain ATCC 700808 / DSM 15171 / DSS-3) (Silicibacter pomeroyi): accA (Q5LME7; by sequence model)
- Ruminiclostridium cellulolyticum (strain ATCC 35319 / DSM 5812 / JCM 6584 / H10) (Clostridium cellulolyticum): accD (B8I941; by sequence model); accA (B8I942; by sequence model)
- Ruthia magnifica subsp. Calyptogena magnifica: accA (A1AVG1; by sequence model)
- Saccharophagus degradans (strain 2-40 / ATCC 43961 / DSM 17024): accA (Q21LR0; by sequence model)
- Saccharopolyspora erythraea (strain ATCC 11635 / DSM 40517 / JCM 4748 / NBRC 13426 / NCIMB 8594 / NRRL 2338): accD (A4F5Q5)
- Salinibacter ruber (strain DSM 13855 / M31): accD (Q2S3F0; by sequence model)
- Salinispora arenicola (strain CNS-205): accD (A8M4V8)
- Salinispora tropica (strain ATCC BAA-916 / DSM 44818 / JCM 13857 / NBRC 105044 / CNB-440): accD (A4X7V1)
- Salmonella agona (strain SL483): accD (B5EZQ0; by sequence model); accA (B5F8U6; by sequence model)
- Salmonella arizonae (strain ATCC BAA-731 / CDC346-86 / RSK2980): accD (A9MJ59; by sequence model); accA (A9MPH6; by sequence model)
- Salmonella choleraesuis (strain SC-B67): accD (Q57LY8; by sequence model); accA (Q57T23; by sequence model)
- Salmonella dublin (strain CT_02021853): accA (B5FJ32; by sequence model); accD (B5FPL0; by sequence model)
- Salmonella enteritidis PT4 (strain P125109): accD (B5R347; by sequence model); accA (B5R424; by sequence model)
- Salmonella gallinarum (strain 287/91 / NCTC 13346): accA (B5R5I8; by sequence model); accD (B5RCJ1; by sequence model)
- Salmonella heidelberg (strain SL476): accD (B4TBN5; by sequence model); accA (B4TK60; by sequence model)
- Salmonella newport (strain SL254): accA (B4SV14; by sequence model); accD (B4SZN8; by sequence model)
- Salmonella paratyphi A (strain AKU_12601): accA (B5BAP2; by sequence model); accD (B5BCI0; by sequence model)
- Salmonella paratyphi A (strain ATCC 9150 / SARB42): accD (Q5PCV4; by sequence model); accA (Q5PD69; by sequence model)
- Salmonella paratyphi B (strain ATCC BAA-1250 / SPB7): accA (A9N0T5; by sequence model); accD (A9N478; by sequence model)
- Salmonella paratyphi C (strain RKS4594): accA (C0Q6K8; by sequence model)
- Salmonella schwarzengrund (strain CVM19633): accD (B4TQA2; by sequence model); accA (B4TYE5; by sequence model)
- Salmonella typhi: accA (P0A1C4; by sequence model); accD (Q8XFJ5; by sequence model)
- Salmonella typhimurium (strain LT2 / SGSC1412 / ATCC 700720): accA (P0A1C3; by sequence model); accD (Q7CQ41; by sequence model)
- Serratia proteamaculans (strain 568): accD (A8GH40; by sequence model); accA (A8GID0; by sequence model)
- Shigella boydii serotype 18 (strain CDC 3083-94 / BS512): accD (B2TW98; by sequence model); accA (B2U328; by sequence model)
- Shigella boydii serotype 4 (strain Sb227): accD (Q31YE2; by sequence model); accA (Q325V5; by sequence model)
- Shigella dysenteriae serotype 1 (strain Sd197): accD (Q32DM0; by sequence model); accA (Q32JS4; by sequence model)
- Shigella flexneri: accA (P0ABD7; by sequence model); accD (Q83KA2; by sequence model)
- Shigella flexneri serotype 5b (strain 8401): accD (Q0T2G9; by sequence model); accA (Q0T824; by sequence model)
- Shigella sonnei (strain Ss046): accD (Q3YZP5; by sequence model); accA (Q3Z5H3; by sequence model)
- Shouchella clausii (strain KSM-K16) (Alkalihalobacillus clausii): accD (Q5WEF4; by sequence model); accA (Q5WEF5; by sequence model)
- Sinorhizobium fredii (strain NBRC 101917 / NGR234): accD (C3MBA1; by sequence model); accA (C3MHX3; by sequence model)
- Sinorhizobium medicae (strain WSM419) (Ensifer medicae): accA (A6UCL8; by sequence model); accD (A6UEI3; by sequence model)
- Sodalis glossinidius (strain morsitans): accA (Q2NRM3; by sequence model); accD (Q2NSI3; by sequence model)
- Solanum bulbocastanum (Ornamental nightshade): accD (Q2MIH8; by sequence model)
- Solanum lycopersicum (Tomato) (Lycopersicon esculentum): accD (Q2MI91; by sequence model)
- Solanum tuberosum (Potato): accD (Q2VEG8; by sequence model)
- Sorangium cellulosum (strain So ce56) (Polyangium cellulosum (strain So ce56)): accA (A9F596; by sequence model); accD (A9G853; by sequence model)
- Sphingopyxis alaskensis (strain DSM 13593 / LMG 18877 / RB2256) (Sphingomonas alaskensis): accA (Q1GS64; by sequence model)
- Spinacia oleracea (Spinach): accD (Q9M3L7; by sequence model)
- Staphylococcus aureus (strain COL): accD (Q5HF73; by sequence model); accA (Q5HF74; by sequence model)
- Staphylococcus aureus (strain JH1): accA (A6U2G6; by sequence model); accD (A6U2G7; by sequence model)
- Staphylococcus aureus (strain JH9): accA (A5ITM3; by sequence model); accD (A5ITM4; by sequence model)
- Staphylococcus aureus (strain MRSA252): accD (Q6GG06; by sequence model); accA (Q6GG07; by sequence model)
- Staphylococcus aureus (strain MSSA476): accD (Q6G8M6; by sequence model); accA (Q6G8M7; by sequence model)
- Staphylococcus aureus (strain MW2): accD (Q8NW59; by sequence model); accA (Q8NW60; by sequence model)
- Staphylococcus aureus (strain Mu3 / ATCC 700698): accA (A7X3C7; by sequence model); accD (A7X3C8; by sequence model)
- Staphylococcus aureus (strain Mu50 / ATCC 700699): accD (Q99TG2; by sequence model); accA (Q99TG3; by sequence model)
- Staphylococcus aureus (strain N315): accD (Q7A557; by sequence model); accA (Q7A558; by sequence model)
- Staphylococcus aureus (strain NCTC 8325 / PS 47): accD (Q2FXM6; by sequence model); accA (Q2FXM7; by sequence model)
- Staphylococcus aureus (strain Newman): accA (A6QHN4; by sequence model); accD (A6QHN5; by sequence model)
- Staphylococcus aureus (strain USA300 / TCH1516): accA (A8Z2L5; by sequence model); accD (A8Z2L6; by sequence model)
- Staphylococcus aureus (strain USA300): accD (Q2FG37; by sequence model); accA (Q2FG38; by sequence model)
- Staphylococcus aureus (strain bovine RF122 / ET3-1): accD (Q2YTE0; by sequence model); accA (Q2YTE1; by sequence model)
- Staphylococcus carnosus (strain TM300): accA (B9DN95; by sequence model); accD (B9DN96; by sequence model)
- Staphylococcus epidermidis (strain ATCC 12228 / FDA PCI 1200): accD (Q8CS66; by sequence model); accA (Q8CS67; by sequence model)
- Staphylococcus epidermidis (strain ATCC 35984 / DSM 28319 / BCRC 17069 / CCUG 31568 / BM 3577 / RP62A): accD (Q5HNK4; by sequence model); accA (Q5HNK5; by sequence model)
- Staphylococcus haemolyticus (strain JCSC1435): accA (Q4L741; by sequence model); accD (Q4L742; by sequence model)
- Staphylococcus saprophyticus subsp. saprophyticus (strain ATCC 15305 / DSM 20229 / NCIMB 8711 / NCTC 7292 / S-41): accA (Q49YC9; by sequence model); accD (Q49YD0; by sequence model)
- Stenotrophomonas maltophilia (strain K279a): accA (B2FHN1; by sequence model); accD (B2FNY8; by sequence model)
- Stenotrophomonas maltophilia (strain R551-3): accA (B4SQ06; by sequence model); accD (B4SQU5; by sequence model)
- Streptococcus dysgalactiae subsp. equisimilis (strain GGS_124): accD (C5WIT0; by sequence model)
- Streptococcus equi subsp. equi (strain 4047): accD (C0M856; by sequence model); accA (C0M857; by sequence model)
- Streptococcus equi subsp. zooepidemicus (strain H70): accA (C0ME08; by sequence model); accD (C0ME09; by sequence model)
- Streptococcus equi subsp. zooepidemicus (strain MGCS10565): accD (B4U1C1; by sequence model); accA (B4U1C2; by sequence model)
- Streptococcus gordonii (strain Challis / ATCC 35105 / BCRC 15272 / CH1 / DL1 / V288): accA (A8AYV4; by sequence model)
- Streptococcus mutans serotype c (strain NN2025): accD (C6SNX2; by sequence model)
- Streptococcus pneumoniae (strain 70585): accA (C1C5G4; by sequence model)
- Streptococcus pneumoniae (strain ATCC 700669 / Spain 23F-1): accA (B8ZLJ3; by sequence model)
- Streptococcus pneumoniae (strain ATCC BAA-255 / R6): accD (Q7CRB7; by sequence model); accA (Q8DR13; by sequence model)
- Streptococcus pneumoniae (strain CGSP14): accA (B2ILX2; by sequence model)
- Streptococcus pneumoniae (strain Hungary19A-6): accA (B1I9M1; by sequence model)
- Streptococcus pneumoniae (strain JJA): accA (C1CCJ2; by sequence model)
- Streptococcus pneumoniae (strain P1031): accA (C1CIS8; by sequence model)
- Streptococcus pneumoniae (strain Taiwan19F-14): accA (C1CPT7; by sequence model)
- Streptococcus pneumoniae serotype 19F (strain G54): accA (B5E1P0; by sequence model)
- Streptococcus pneumoniae serotype 2 (strain D39 / NCTC 7466): accA (Q04M48; by sequence model)
- Streptococcus pneumoniae serotype 4 (strain ATCC BAA-334 / TIGR4): accD (P0CC08; by sequence model); accA (Q9FBB7; by sequence model)
- Streptococcus pyogenes serotype M1: accD (Q99YE0; by sequence model)
- Streptococcus pyogenes serotype M12 (strain MGAS2096): accD (Q1JA97; by sequence model); accA (Q1JA98; by sequence model)
- Streptococcus pyogenes serotype M12 (strain MGAS9429): accD (Q1JKE9; by sequence model); accA (Q1JKF0; by sequence model)
- Streptococcus pyogenes serotype M18 (strain MGAS8232): accD (Q8NZN5; by sequence model)
- Streptococcus pyogenes serotype M2 (strain MGAS10270): accD (Q1JFE2; by sequence model); accA (Q1JFE3; by sequence model)
- Streptococcus pyogenes serotype M28 (strain MGAS6180): accD (Q48RS6; by sequence model)
- Streptococcus pyogenes serotype M3 (strain ATCC BAA-595 / MGAS315): accD (P0CZ44; by sequence model)
- Streptococcus pyogenes serotype M3 (strain SSI-1): accD (P0CZ45; by sequence model)
- Streptococcus pyogenes serotype M4 (strain MGAS10750): accD (Q1J592; by sequence model); accA (Q1J593; by sequence model)
- Streptococcus pyogenes serotype M49 (strain NZ131): accA (B5XHX5; by sequence model); accD (B5XHX6; by sequence model)
- Streptococcus pyogenes serotype M5 (strain Manfredo): accD (A2RCX9; by sequence model); accA (A2RCY0; by sequence model)
- Streptococcus pyogenes serotype M6 (strain ATCC BAA-946 / MGAS10394): accD (Q5XAE9; by sequence model)
- Streptococcus sanguinis (strain SK36): accA (A3CQ50; by sequence model); accD (A3CQ51; by sequence model)
- Streptococcus suis (strain 98HAH33): accD (A4W3M1; by sequence model)
- Streptococcus suis (strain BM407): accD (C6GWM7; by sequence model)
- Streptococcus suis (strain P1/7): accD (C5VZW3; by sequence model)
- Streptococcus suis (strain SC84): accD (C6GN01; by sequence model)
- Streptococcus thermophilus (strain ATCC BAA-250 / LMG 18311): accA (Q5M5R1; by sequence model); accD (Q5M5R2; by sequence model)
- Streptococcus thermophilus (strain ATCC BAA-491 / LMD-9): accA (Q03M45; by sequence model); accD (Q03M46; by sequence model)
- Streptococcus thermophilus (strain CNRZ 1066): accA (Q5M174; by sequence model); accD (Q5M175; by sequence model)
- Streptococcus uberis (strain ATCC BAA-854 / 0140J): accA (B9DVD9; by sequence model)
- Stutzerimonas stutzeri (strain A1501) (Pseudomonas stutzeri): accA (A4VJT7; by sequence model); accD (A4VKF5; by sequence model)
- Sulfurihydrogenibium sp. (strain YO3AOP1): accD (B2V5V9; by sequence model)
- Sulfurimonas denitrificans (strain ATCC 33889 / DSM 1251) (Thiomicrospira denitrificans (strain ATCC 33889 / DSM 1251)): accA (Q30Q46; by sequence model)
- Sulfurovum sp. (strain NBC37-1): accA (A6QC95; by sequence model)
- Synechococcus elongatus (strain ATCC 33912 / PCC 7942 / FACHB-805) (Anacystis nidulans R2): accA (Q54766; by sequence model); accD (Q54776; by sequence model)
- Synechococcus sp. (strain ATCC 27144 / PCC 6301 / SAUG 1402/1) (Anacystis nidulans): accD (Q5N041; by sequence model); accA (Q5N625; by sequence model)
- Synechococcus sp. (strain CC9311): accA (Q0I8N1; by sequence model); accD (Q0I9G1; by sequence model)
- Synechococcus sp. (strain CC9605): accD (Q3AIH7; by sequence model); accA (Q3ALN0; by sequence model)
- Synechococcus sp. (strain CC9902): accA (Q3AV54; by sequence model); accD (Q3AYR8; by sequence model)
- Synechococcus sp. (strain JA-2-3B'a(2-13)) (Cyanobacteria bacterium Yellowstone B-Prime): accD (Q2JIG8; by sequence model)
- Synechococcus sp. (strain JA-3-3Ab) (Cyanobacteria bacterium Yellowstone A-Prime): accD (Q2JSX0; by sequence model)
- Synechococcus sp. (strain RCC307): accD (A5GSN7; by sequence model)
- Synechococcus sp. (strain WH7803): accA (A5GJG7; by sequence model); accD (A5GKV9; by sequence model)
- Synechocystis sp. (strain ATCC 27184 / PCC 6803 / Kazusa): accA (P74638; by sequence model); accD (Q57417; by sequence model)
- Syntrophomonas wolfei subsp. wolfei (strain DSM 2245B / Goettingen): accD (Q0AVW0; by sequence model); accA (Q0AVW1; by sequence model)
- Syntrophotalea carbinolica (strain DSM 2380 / NBRC 103641 / GraBd1) (Pelobacter carbinolicus): accA (Q3A585; by sequence model); accD (Q3A6L1; by sequence model)
- Teredinibacter turnerae (strain ATCC 39867 / T7901): accA (C5BR01; by sequence model)
- Thermodesulfovibrio yellowstonii (strain ATCC 51303 / DSM 11347 / YP87): accA (B5YIK7; by sequence model)
- Thermosynechococcus vestitus (strain NIES-2133 / IAM M-273 / BP-1): accA (Q8DJB6; by sequence model)
- Thermus thermophilus (strain ATCC 27634 / DSM 579 / HB8): accD (Q5SHG2; by sequence model); accA (Q5SHG3; by sequence model)
- Thermus thermophilus (strain ATCC BAA-163 / DSM 7039 / HB27): accD (Q72HS7; by sequence model); accA (Q72HS8; by sequence model)
- Thioalkalivibrio sulfidiphilus (strain HL-EbGR7): accA (B8GQ68; by sequence model)
- Thiobacillus denitrificans (strain ATCC 25259 / T1): accA (Q3SL76; by sequence model)
- Tolumonas auensis (strain DSM 9187 / NBRC 110442 / TA 4): accA (C4L848; by sequence model)
- Treponema denticola (strain ATCC 35405 / DSM 14222 / CIP 103919 / JCM 8153 / KCTC 15104): accD (Q73Q54; by sequence model); accA (Q73Q55; by sequence model)
- Trichodesmium erythraeum (strain IMS101): accD (Q111F1; by sequence model); accA (Q117H3; by sequence model)
- Trichormus variabilis (strain ATCC 29413 / PCC 7937) (Anabaena variabilis): accA (Q3MA36; by sequence model); accD (Q3MGS5; by sequence model)
- Vesicomyosocius okutanii subsp. Calyptogena okutanii (strain HA): accA (A5CXS3; by sequence model)
- Vibrio atlanticus (strain LGP32) (Vibrio splendidus (strain Mel32)): accA (B7VIQ2; by sequence model)
- Vibrio campbellii (strain ATCC BAA-1116): accD1 (A7MS74; by sequence model); accA (A7MXZ9; by sequence model); accD2 (A7N581; by sequence model)
- Vibrio cholerae serotype O1 (strain ATCC 39315 / El Tor Inaba N16961): accA (Q9KPW8; by sequence model); accD (Q9KTA3; by sequence model)
- Vibrio cholerae serotype O1 (strain ATCC 39541 / Classical Ogawa 395 / O395): accD (A5F2T5; by sequence model); accA (A5F624; by sequence model)
- Vibrio cholerae serotype O1 (strain M66-2): accA (C3LPP8; by sequence model)
- Vibrio parahaemolyticus serotype O3:K6 (strain RIMD 2210633): accD2 (Q87I11; by sequence model); accA (Q87MF3; by sequence model); accD1 (Q87MP2; by sequence model)
- Vibrio vulnificus (strain CMCP6): accD (Q8DB33; by sequence model); accA (Q8DBE5; by sequence model)
- Vibrio vulnificus (strain YJ016): accA (Q7MIH6; by sequence model); accD (Q7MIU0; by sequence model)
- Vitis vinifera (Grape): accD (Q0ZJ11; by sequence model)
- Wigglesworthia glossinidia brevipalpis: accA (Q8D2H6; by sequence model); accD (Q8D2P4; by sequence model)
- Wolinella succinogenes (strain ATCC 29543 / DSM 1740 / CCUG 13145 / JCM 31913 / LMG 7466 / NCTC 11488 / FDC 602W) (Vibrio succinogenes): accA (Q7M9W3; by sequence model); accD (Q7MAM0; by sequence model)
- Xanthobacter versatilis: accA (A7ICM4; by sequence model); accD (A7IFZ8; by sequence model)
- Xanthomonas campestris pv. campestris (strain 8004): accA (Q4USP4; by sequence model); accD (Q4UWC9; by sequence model)
- Xanthomonas campestris pv. campestris (strain ATCC 33913 / DSM 3586 / NCPPB 528 / LMG 568 / P 25): accD (Q8P7S1; by sequence model); accA (Q8PAW9; by sequence model)
- Xanthomonas campestris pv. campestris (strain B100): accD (B0RR87; by sequence model); accA (B0RW82; by sequence model)
- Xanthomonas citri pv. citri (strain 306): accD (Q8PJ30; by sequence model); accA (Q8PMM1; by sequence model)
- Xanthomonas euvesicatoria pv. vesicatoria (strain 85-10) (Xanthomonas campestris pv. vesicatoria): accD (Q3BRL8; by sequence model); accA (Q3BVM0; by sequence model)
- Xanthomonas oryzae pv. oryzae (strain KACC10331 / KXO85): accD (Q5GXR7; by sequence model); accA (Q5H1F6; by sequence model)
- Xanthomonas oryzae pv. oryzae (strain MAFF 311018): accD (Q2P0U4; by sequence model); accA (Q2P4C1; by sequence model)
- Xanthomonas oryzae pv. oryzae (strain PXO99A): accA (B2SR15; by sequence model); accD (B2SVN4; by sequence model)
- Xylella fastidiosa (strain 9a5c): accA (Q9PGU5; by sequence model)
- Xylella fastidiosa (strain M12): accA (B0U1N1; by sequence model)
- Xylella fastidiosa (strain M23): accA (B2I6R7; by sequence model)
- Xylella fastidiosa (strain Temecula1 / ATCC 700964): accA (Q87EY1; by sequence model)
- Yersinia enterocolitica serotype O:8 / biotype 1B (strain NCTC 13174 / 8081): accD (A1JL77; by sequence model); accA (A1JP64; by sequence model)
- Yersinia pestis: accD (Q0WDC3; by sequence model); accA (Q8ZH52; by sequence model)
- Yersinia pestis (strain Pestoides F): accA (A4TL75; by sequence model); accD (A4TM62; by sequence model)
- Yersinia pestis bv. Antiqua (strain Angola): accA (A9R380; by sequence model); accD (A9R7U5; by sequence model)
- Yersinia pestis bv. Antiqua (strain Antiqua): accD (Q1C680; by sequence model); accA (Q1CAL8; by sequence model)
- Yersinia pestis bv. Antiqua (strain Nepal516): accA (Q1CFG3; by sequence model); accD (Q1CHM2; by sequence model)
- Yersinia pseudotuberculosis serotype I (strain IP32953): accA (Q667K5; by sequence model); accD (Q668X1; by sequence model)
- Yersinia pseudotuberculosis serotype IB (strain PB1/+): accA (B2JZ18; by sequence model); accD (B2K8H3; by sequence model)
- Yersinia pseudotuberculosis serotype O:1b (strain IP 31758): accA (A7FFI5; by sequence model); accD (A7FGM3; by sequence model)
- Yersinia pseudotuberculosis serotype O:3 (strain YPIII): accD (B1JGI4; by sequence model); accA (B1JQH6; by sequence model)
- Zymomonas mobilis subsp. mobilis (strain ATCC 31821 / ZM4 / CP4): accA (Q5NPY2; by sequence model)

Literature: PMID:16354663, PMID:19965770, PMID:15066985, PMID:16385038, PMID:12533469, PMID:16460018

Enzyme classification: EC 2.1.3.15, acetyl-CoA carboxytransferase
Cross-references: EcoCyc RXN0-5055; MetaCyc RXN0-5055; KEGG R04386
Rhea entry RHEA:54728. (part 2 of 2)
